MNXR113694: S-adenosyl-3-(methylsulfanyl)propylamine:agmatine 3-aminopropyltransferase

Reaction: S-methyl-5'-thioadenosine (MNXM1101977) + N(1)-(3-aminopropyl)agmatine (MNXM12321) + H(+) (MNXM1) = S-adenosyl 3-(methylsulfanyl)propylamine (MNXM1103325) + agmatine (MNXM328)
Mass and charge balanced.
Compounds:
- S-methyl-5'-thioadenosine (MNXM1101977; chebi:17509), C11H15N5O3S, charge 0, SMILES CSC[C@H]1O[C@@H](N2C=NC3=C2N=CN=C3N)[C@H](O)[C@@H]1O
- N(1)-(3-aminopropyl)agmatine (MNXM12321; chebi:64335), C8H24N5, charge 3, SMILES NC(=[NH2+])NCCCC[NH2+]CCC[NH3+]
- H(+) (MNXM1; mnx:PROTON), H, charge 1, SMILES [H+]
- S-adenosyl 3-(methylsulfanyl)propylamine (MNXM1103325; chebi:57443), C14H24N6O3S, charge 2, SMILES C[S+](CCC[NH3+])C[C@H]1O[C@@H](N2C=NC3=C(N)N=CN=C32)[C@H](O)[C@@H]1O
- agmatine (MNXM328; chebi:58145), C5H16N4, charge 2, SMILES NC(=[NH2+])NCCCC[NH3+]
EC numbers: 2.5.1.-; 2.5.1.104 (N(1)-aminopropylagmatine synthase)

The same reaction in each source database:
- KEGG R10338 (S-adenosyl-3-(methylsulfanyl)propylamine:agmatine 3-aminopropyltransferase): S-Adenosylmethioninamine + Agmatine <=> 5'-Methylthioadenosine + N1-(3-Aminopropyl)agmatine
- MetaCyc RXN-12514: agmatine + S-adenosyl 3-(methylsulfanyl)propylamine => N1-(3-aminopropyl)agmatine + S-methyl-5'-thioadenosine + H+
- Rhea 36487: S-adenosyl 3-(methylsulfanyl)propylamine + agmatine = N(1)-(3-aminopropyl)agmatine + S-methyl-5'-thioadenosine + H(+)
- SABIO-RK 14103: Agmatine + S-Adenosylmethioninamine = 5'-Deoxy-5'-(methylthio)adenosine + N(1)-(3-Aminopropyl)agmatine
- ModelSEED rxn22960 (agmatine aminopropyltransferase; RXN-12514.c; S-adenosyl 3-(methylthio)propylamine:agmatine 3-aminopropyltransferase): Agmatine + S-Adenosylmethioninamine = H+ + 5-Methylthioadenosine + N1-aminopropylagmatine
